Pathway: riboflavin biosynthesis
Organism: Neisseria gonorrhoeae (strain NCCP11945)

Class: Cofactor biosynthesis

Sub-pathway: riboflavin from 2-hydroxy-3-oxobutyl phosphate and 5-amino-6-(D-ribitylamino)uracil
Step 1 of 2: 6,7-dimethyl-8-ribityllumazine synthase, gene ribH (NGK_0394), UniProt B4RJT4, EC 2.5.1.78
  (2S)-2-hydroxy-3-oxobutyl phosphate + 5-amino-6-(D-ribitylamino)uracil = 6,7-dimethyl-8-(1-D-ribityl)lumazine + phosphate + 2 H2O + H(+) [RHEA:26152]
  Evidence for the pathway: by sequence model
